1,6-anhydro-N-acetylmuramate degradation in Klebsiella variicola (strain 342) (Klebsiella pneumoniae)

Class: Amino-sugar metabolism

Member: Anhydro-N-acetylmuramic acid kinase, gene anmK (KPK_2370), UniProt B5XWN7, EC 2.7.1.170
  1,6-anhydro-N-acetyl-beta-muramate + ATP + H2O = N-acetyl-D-muramate 6-phosphate + ADP + H(+) [RHEA:24952]
  Evidence for the pathway: by sequence model
